Organism: Homo sapiens

Regulation collected from pathway and interaction resources:
- HSF4 (Heat shock factor protein 4) induces transcription of [this gene product] [ExTRI, NTNU.Curated, SIGNOR, TRRUST, DoRothEA confidence D; PMID 23507146]

Intercellular roles and location: ecm, intracellular

Target: DNASE2B
Identifier: Q8WZ79
Protein name: Deoxyribonuclease-2-beta